Pathway figure: Wnt signaling pathways
Paper: Excess Wnt in neurological disease. Danielle M. Pascual, et al. Biochem J. 2025 May;482(10). PMC12203940, F1
Text mining of the figure suggests these Homo sapiens genes: LRP5, LRP6, APC, RYK, RHOA, RHO, CTNNB1

Caption: In the β-catenin-dependent pathway, Wnt is considered ‘off’ when Wnt is not bound to FZD receptors and LRP5/6 co-receptors. β-catenin associates with the destruction complex (APC, Axin, CK1, GSK33), where it is phosphorylated by GSK-3 and CK1, followed by subsequent degradation via the proteasome. Wnt is considered ‘on’ when a Wnt ligand binds to LRP5/6 and FZD receptors, and the scaffold protein Dvl recruits Axin along with the kinases CK1 and GSK-3 to the membrane. This disrupts the formation of the destruction complex, preventing the phosphorylation and degradation of β-catenin. As a result, β-catenin accumulates in the cytoplasm and then translocates to the nucleus, where it activates transcription of Wnt target genes. In the Wnt/PCP pathway, small G proteins RhoA and RAC are activated via Dvl, resulting in signaling via the ROCK and Jnk signaling pathways. In the Wnt/Ca2+ signaling pathway, signaling is via heterotrimeric G proteins that activate PLC, which leads to a rise in intracellular Ca2+. This leads to the activation of calcineurin (Ca), calcium/calmodulin-dependent kinase II (CamKII), and PKC. Both CamKII and PKC activate various regulatory proteins such as NF-κB and CREB, and Cn can activate the cytoplasmic protein NFAT. CamKII, calcium/calmodulin-dependent kinase II; Wnt, wingless/integrated
